Eprazinone (INN)
KEGG drug D07902

Properties
  Formula: C24H32N2O2
  Exact mass: 380.2464
  Mol weight: 380.52

Efficacy
  Antitussive, Mucolytic

Classification
  Anatomical Therapeutic Chemical (ATC) classification > R RESPIRATORY SYSTEM > R05 COUGH AND COLD PREPARATIONS > R05C EXPECTORANTS, EXCL. COMBINATIONS WITH COUGH SUPPRESSANTS > R05CB Mucolytics > R05CB04 Eprazinone

Comment
  ATC code: R05CB04
  Chemical structure group: DG01072
  Product (DG01072): D01106<JP>

Cross-references
  CAS: 10402-90-1
  PubChem: 96024598
  LigandBox: D07902
  NIKKAJI: J9.811F
